Kinetic measurements of one enzymatic reaction
Rattus norvegicus: bile acid-CoA:amino acid N-acyltransferase (EC 2.3.1.65), Baat (Q63276). Source: Purification and characterization of bile acid-CoA:amino acid N-acyltransferase from rat liver (PMID 624713).
  forward direction; tissue liver; rate law Michaelis-Menten; pH 7.2, 30 °C; Km(Lithocholoyl-CoA) 1.1e-05 M, Vmax 5.7e-05 mol s^-1 g^-1, concentration(Taurine) 0.02 M, concentration(Lithocholoyl-CoA) 1e-05 to 0.0001 M

Reaction: Taurine + Lithocholoyl-CoA <-> Coenzyme A + Lithocholyltaurine (SABIO-RK)